A drug

[Properties]
  Formula: C21H26ClNO
  Exact mass: 343.1703
  Mol weight: 343.89

[Efficacy]
  Antiallergic, H1 receptor antagonist

[Targets]
  HRH1

[Pathways of the targets]
  Calcium signaling pathway (hsa04020)
  Neuroactive ligand-receptor interaction (hsa04080)

[Interactions]
  CYP inhibition: CYP2D6

[Class]
  Anti-allergic agent
  DG01557  Histamine receptor antagonist
  DG01482  Histamine receptor H1 antagonist
  Metabolizing enzyme inhibitor
  DG01645  CYP2D6 inhibitor

Name of this drug: Clemastine (USAN)
KEGG drug D03535

[Classification]
  Anatomical Therapeutic Chemical (ATC) classification > D DERMATOLOGICALS > D04 ANTIPRURITICS, INCL. ANTIHISTAMINES, ANESTHETICS, ETC. > D04A ANTIPRURITICS, INCL. ANTIHISTAMINES, ANESTHETICS, ETC. > D04AA Antihistamines for topical use > D04AA14 Clemastine
  Anatomical Therapeutic Chemical (ATC) classification > R RESPIRATORY SYSTEM > R06 ANTIHISTAMINES FOR SYSTEMIC USE > R06A ANTIHISTAMINES FOR SYSTEMIC USE > R06AA Aminoalkyl ethers > R06AA04 Clemastine
  Risk category of Japanese OTC drugs > Second-class OTC drugs > Inorganic and organic chemicals > Clemastine
  Drug groups > Anti-allergic agent > DG01557  Histamine receptor antagonist > DG01482  Histamine receptor H1 antagonist > DG00387  Clemastine
  Drug groups > Metabolizing enzyme inhibitor > DG01645  CYP2D6 inhibitor > DG00387  Clemastine
  Target-based classification of drugs > G Protein-coupled receptors > Rhodopsin family > Histamine > HRH1
  Drug metabolizing enzymes and transporters [br08309.html] > Drug metabolizing enzymes

[Comment]
  Diphenhydramine derivative
  Same as: C06913
  ATC code: D04AA14 R06AA04
  Chemical structure group: DG00387
  Product (DG00387): D00666<JP/US>

[Cross-references]
  CAS: 15686-51-8
  PubChem: 17397667
  ChEBI: 3738
  LigandBox: D03535
  J-GLOBAL: J9.658J
